MNXR160440: Omega-3 desaturase (22:6(4Z,7Z,10Z,13Z,16Z,19Z)/18:4(6Z,9Z,12Z,15Z))(PC sn-2)

Reaction: Phosphatidylcholine(22:6(4Z,7Z,10Z,13Z,16Z,19Z)/18:3(6Z,9Z,12Z)) + 2 NADH + 2 Ferricytochrome b5 + O2 = Phosphatidylcholine(22:6(4Z,7Z,10Z,13Z,16Z,19Z)/18:4(6Z,9Z,12Z,15Z)) + 2 Ferrocytochrome b5 + 2 NAD(+) + 2 H2O
Not balanced or not checked.
Compounds:
- Phosphatidylcholine(22:6(4Z,7Z,10Z,13Z,16Z,19Z)/18:3(6Z,9Z,12Z)) (MNXM1093816; biggM:pc226n3183n6)
- NADH (MNXM10; chebi:57945), C21H27N7O14P2, charge -2, SMILES NC(=O)C1=CN([C@@H]2O[C@H](COP(=O)([O-])OP(=O)([O-])OC[C@H]3O[C@@H](N4C=NC5=C4N=CN=C5N)[C@H](O)[C@@H]3O)[C@@H](O)[C@H]2O)C=CC1
- Ferricytochrome b5 (MNXM726596; biggM:ficytb5)
- O2 (MNXM735438; chebi:15379), O2, charge 0, SMILES O=O
- Phosphatidylcholine(22:6(4Z,7Z,10Z,13Z,16Z,19Z)/18:4(6Z,9Z,12Z,15Z)) (MNXM1093817; biggM:pc226n3184n3)
- Ferrocytochrome b5 (MNXM726614; biggM:focytb5)
- NAD(+) (MNXM8; chebi:57540), C21H26N7O14P2, charge -1, SMILES NC(=O)C1=CC=C[N+]([C@@H]2O[C@H](COP(=O)([O-])OP(=O)([O-])OC[C@H]3O[C@@H](N4C=NC5=C4N=CN=C5N)[C@H](O)[C@@H]3O)[C@@H](O)[C@H]2O)=C1
- H2O (WATER; mnx:WATER), H2O, charge 0, SMILES [H]O[H]

The same reaction in each source database:
- BiGG PCW3DS_DHA_STA_sn2_c (Omega-3 desaturase (22:6(4Z,7Z,10Z,13Z,16Z,19Z)/18:4(6Z,9Z,12Z,15Z))(PC sn-2)): 2 H2O H2O + 2 Nicotinamide adenine dinucleotide + 2 Ferrocytochrome b5 + Phosphatidylcholine(22:6(4Z,7Z,10Z,13Z,16Z,19Z)/18:4(6Z,9Z,12Z,15Z)) = 2 Nicotinamide adenine dinucleotide - reduced + O2 O2 + 2 Ferricytochrome b5 + Phosphatidylcholine(22:6(4Z,7Z,10Z,13Z,16Z,19Z)/18:3(6Z,9Z,12Z))
